MNXR153906: 3-Amino-Isobutyrate Transport, Sodium Symport

Reaction: 2 Na(+) (MNXM27) [side 1] + (S)-3-amino-2-methylpropanoate (MNXM732376) [side 1] = 2 Na(+) (MNXM27) [side 2] + (S)-3-amino-2-methylpropanoate (MNXM732376) [side 2]
Mass and charge balanced. Transport between compartments.
Compounds:
- Na(+) (MNXM27; chebi:29101), Na, charge 1, SMILES [Na+]
- (S)-3-amino-2-methylpropanoate (MNXM732376; chebi:58655), C4H9NO2, charge 0, SMILES C[C@@H](C[NH3+])C(=O)[O-]

The same reaction in each source database:
- BiGG 3AIBSYMPt (3-Amino-Isobutyrate Transport, Sodium Symport): 2 Sodium [cytosol] + L-3-Amino-isobutanoate [cytosol] = 2 Sodium [extracellular] + L-3-Amino-isobutanoate [extracellular]
- VMH 3AIBSYMPt: 2 Sodium [extracellular] + (S)-3-aminoisobutyric acid [extracellular] => 2 Sodium [cytosol] + (S)-3-aminoisobutyric acid [cytosol]
